Reaction: Phosphatidyl ethanolamine(plasmodium,C18:1,C18:1) (MNXM1093925) + CO2 (MNXM13) = Phosphatidyl serine(plasmodium,C18:1,C18:1) (MNXM1094058)
Not balanced or not checked.
Compounds:
- Phosphatidyl ethanolamine(plasmodium,C18:1,C18:1) (MNXM1093925; biggM:pe_pf_18_1_18_1)
- CO2 (MNXM13; chebi:16526), CO2, charge 0, SMILES O=C=O
- Phosphatidyl serine(plasmodium,C18:1,C18:1) (MNXM1094058; biggM:ps_pf_18_1_18_1)

The same reaction in each source database:
- BiGG: CO2 CO2 + Phosphatidyl ethanolamine(plasmodium,C18:1,C18:1) = H+ + Phosphatidyl serine(plasmodium,C18:1,C18:1)

Names: Phosphatidyl serine decarboxylase(C18:1,C18:1)

Source identifiers: BiGG PSD_18_1_18_1
MetaNetX MNXR162373
